Ortholog: 2-hydroxyisoflavanone dehydratase
KEGG ortholog K13258
Symbol: HIDH
EC: 4.2.1.105

Reactions catalysed:
- 2-Hydroxy-2,3-dihydrogenistein <=> Genistein + H2O (R06793)
- 2,7,4'-Trihydroxyisoflavanone <=> Daidzein + H2O (R07317)
- 2,7-Dihydroxy-4'-methoxyisoflavanone <=> Formononetin + H2O (R07723)

Pathways:
- Isoflavonoid biosynthesis (map00943)
- Metabolic pathways (map01100)
- Biosynthesis of secondary metabolites (map01110)

Modules:
- Isoflavone biosynthesis, liquiritigenin/naringenin => daidzein/genistein (M00941)

Functional classification:
- Enzymes > 4. Lyases > 4.2  Carbon-oxygen lyases > 4.2.1  Hydro-lyases > 4.2.1.105  2-hydroxyisoflavanone dehydratase

Cross-references:
- GO: 0033987

References:
- Akashi T et al. Molecular and biochemical characterization of 2-hydroxyisoflavanone dehydratase. Involvement of carboxylesterase-like proteins in leguminous isoflavone biosynthesis. Plant Physiol 137:882-91 (2005) doi:10.1104/pp.104.056747
